Data on one enzyme class from the literature (BRENDA)
Reaction: (hydroxymethyl)phosphonate + O2 = formate + phosphate

Natural substrates and products:
- (hydroxymethyl)phosphonate + O2 -> formate + phosphate; Gimesia maris, Gimesia maris DSM 8797 [Gama 2019]

Substrates and products:
- (1R)-[2-amino-1-hydroxyethyl]phosphonic acid + O2 -> aminoacetate + phosphate (no substrate: (1S)-[2-amino-1-hydroxyethyl]phosphonic acid); Gimesia maris, Gimesia maris DSM 8797 [Gama 2019]
- (R)-1-hydroxyethylphosphonic acid + O2 -> acetate + phosphate; Gimesia maris, Gimesia maris DSM 8797 [Gama 2019]

Metals and ions:
- Iron (Km value 0.010 mM for Fe2+); Gimesia maris [Gama 2019]

KM:
- 0.026 mM for (hydroxymethyl)phosphonate (pH 7.0, 25°C); Gimesia maris [Gama 2019]
- 0.13 mM for (1R)-[2-amino-1-hydroxyethyl]phosphonic acid (pH 7.0, 25°C); Gimesia maris [Gama 2019]
- 0.28 mM for (R)-1-hydroxyethylphosphonic acid (pH 7.0, 25°C); Gimesia maris [Gama 2019]

kcat:
- 0.55 s-1 for (hydroxymethyl)phosphonate (pH 7.0, 25°C); Gimesia maris [Gama 2019]
- 1.54 s-1 for (R)-1-hydroxyethylphosphonic acid (pH 7.0, 25°C); Gimesia maris [Gama 2019]
- 2.5 s-1 for (1R)-[2-amino-1-hydroxyethyl]phosphonic acid (pH 7.0, 25°C); Gimesia maris [Gama 2019]

kcat/KM:
- 18 mM-1 s-1 for (R)-1-hydroxyethylphosphonic acid (pH 7.0, 25°C); Gimesia maris [Gama 2019]
- 20 mM-1 s-1 for (1R)-[2-amino-1-hydroxyethyl]phosphonic acid (pH 7.0, 25°C); Gimesia maris [Gama 2019]
- 21 mM-1 s-1 for (hydroxymethyl)phosphonate (pH 7.0, 25°C); Gimesia maris [Gama 2019]

pH optimum:
- 7 (assay at); Gimesia maris [Gama 2019]

Temperature optimum:
- 25 °C (assay at); Gimesia maris [Gama 2019]

Cloning:
- expression in Escherichia coli; Gimesia maris [Gama 2019]

Enzyme: EC 1.13.11.89: (hydroxymethyl)phosphonate dioxygenase.
Class: Oxidoreductases > Acting on single donors with incorporation of molecular oxygen (oxygenases) > With incorporation of two atoms of oxygen
Synonyms: phnZ1
MetaCyc pathways: 2-aminoethylphosphonate degradation III; methylphosphonate degradation III
Protein:
- Gimesia maris, Gimesia maris DSM 8797 [Gama 2019]
Names used:
- phnZ1; Gimesia maris [Gama 2019]

References:
[Gama 2019] Gama, S.; Vogt, M.; Kalina, T.; Hupp, K.; Hammerschmidt, F.; Pallitsch, K.; Zechel, D. An oxidative pathway for microbial utilization of methylphosphonic acid as a phosphate source (2019), ACS Chem. Biol., 14, 735-741 .